Reaction: 3-phenyllactate (MNXM726664) [side 1] = 3-phenyllactate (MNXM726664) [side 2]
Mass and charge balanced. Transport between compartments.
Compounds:
- 3-phenyllactate (MNXM726664; chebi:8100), C9H9O3, charge -1, SMILES O=C([O-])C(O)CC1=CC=CC=C1

The same reaction in each source database:
- BiGG: Phenyllactate [model boundary] = Phenyllactate [extracellular]

Names: Exchange of Phenyl Lactate

Source identifiers: BiGG EX_phlac_e
MetaNetX MNXR157036
